# slrc regulon

Organism: Bacillus subtilis 168
Source: SubtiWiki

Repressed targets (1):
- slrA (BSU_38229), antagonist of SinR and SlrR

Regulator gene: transcriptional regulator of slrA (biofilm formation)
